tRNAs-Asp-with-queuosine (cpd28597) in ModelSEED biochemistry

formula C17H22N5O13P2R2, charge -1; SMILES *OP(=O)([O-])OC[C@H]1O[C@@H](n2cc(C[NH2+]C3C=C[C@H](O)[C@@H]3O)c3c(=O)[nH]c(N)nc32)[C@H](O)[C@@H]1OP(=O)([O-])O*

Synonyms: a queuosine34 in tRNA; a tRNA containing queuosine; a tRNAAsp-queuosine; queuosine at position 34 of a tRNA; queuosine at position 34 of a tRNAAsp; queuosine34 in tRNAAsp; tRNAs-with-queuine

MetaCyc tRNAs-Asp-with-queuosine, tRNAs-with-queuine

Formed in:
- Base Q + 16S-rRNA-guanine-1207 <=> Guanine + tRNAs-Asp-with-queuosine (rxn42771, EC 2.4.2.29)
Consumed in:
- GDP-mannose + tRNAs-Asp-with-queuosine <=> GDP + H+ + CPD-8536 (rxn17496, EC 2.4.1.110)
- ATP + L-Glutamate + tRNAs-Asp-with-queuosine <=> PPi + AMP + 2 H+ + tRNAs-with-glutamylated-queuosine (rxn26345, EC 2.4.1.-)
- H2O + Acceptor + tRNAs-Asp-with-queuosine <=> Donor-H2 + tRNAs-containing-epoxy-quenosine (rxn43216, EC 1.17.99.6)